# threonine synthase (Threonine synthase 1, chloroplastic, TS1, UniProt Q8S7B5)

Organism: not recorded

## Reactions catalysed
O-Phosphohomoserine + Water => Phosphate + L-Threonine